Caption: Model for the B. subtilis membrane protein insertion monitor MifM and comparison to the E. coli protein secretion monitor SecM. (A) Model for YidC2 regulation. The mRNA hairpin masks the yidC2 SD site to block yidC2 translation (I). When MifM inserts into the membrane, the translational arrest is transient or does not occur, thereby allowing only transient unfolding of the mRNA secondary structure by the ribosome (II–IV). When membrane insertion of MifM is impaired, mifM translation is arrested and the ribosome unfolds the mRNA, allowing ribosomes to recognize the yidC2 SD and initiate translation (V). (B) Comparison to the protein secretion monitor secM. Formation of the mRNA hairpin masks the secA SD and blocks secA translation. When SecM is secreted, the translational arrest is released, transiently exposing the secA SD and basal levels of SecA are synthesized (I–IV). When secretion is impaired, SecM is not secreted and a prolonged translational arrest occurs (V), unfolding the mRNA and allowing elevated SecA synthesis. (C) Proposed modular arrangement of MifM and SecM. The N-terminus of each protein contains a targeting signal comprised of either the putative transmembrane domain of MifM, which likely directs the protein to the SpoIIIJ (YidC1) membrane protein biogenesis pathway, or the signal sequence of SecM, which directs the protein to the SecYEG protein secretion pathway. Positive and negative charges flanking the hydrophobic core of these signals are indicated. The C-terminus of each protein contains a translational arrest motif comprising ∼12–20 amino acids preceding the final amino acid required for translational arrest (indicated by a D or P). This motif is located within the polypeptide exit tunnel of the ribosome, whereas the final amino acid translated is a peptidyl–tRNA at the PTC. TnaC is shown for comparison.
Paper: A ribosome–nascent chain sensor of membrane protein biogenesis in Bacillus subtilis. Shinobu Chiba, et al. EMBO J. 2009 Nov 18;28(22):3461-3475. PMC2782093, F6
Pathway figure: Model for the B
